Reaction catalysed:
- 2,4-diacetamido-2,4,6-trideoxy-alpha-D-mannopyranose + phosphoenolpyruvate + H2O = N,N-diacetyllegionaminate + phosphate
Rhea reactions: 2,4-diacetamido-2,4,6-trideoxy-alpha-D-mannopyranose + phosphoenolpyruvate + H2O = N,N-diacetyllegionaminate + phosphate (RHEA:34507)

Swiss-Prot proteins (2 in 2 organisms):
- Campylobacter jejuni subsp. jejuni serotype O:2 (strain ATCC 700819 / NCTC 11168): legI (Q0P8T1)
- Legionella pneumophila subsp. pneumophila (strain Philadelphia 1 / ATCC 33152 / DSM 7513): neuB (Q5ZXH9)

This is EC 2.5.1.101, N,N'-diacetyllegionaminate synthase.
Class: Transferases (EC 2.-.-.-) > Transferring alkyl or aryl groups, other than methyl groups (EC 2.5.-.-) > Transferring alkyl or aryl groups, other than methyl groups (EC 2.5.1.-)
